RHEA:56712: phosphatidylglycerol--prolipoprotein diacylglyceryl transferase (part 2 of 3)

Enzyme classification: EC 2.5.1.145, phosphatidylglycerol--prolipoprotein diacylglyceryl transferase
Equation: L-cysteinyl-[prolipoprotein] + a 1,2-diacyl-sn-glycero-3-phospho-(1'-sn-glycerol) = an S-1,2-diacyl-sn-glyceryl-L-cysteinyl-[prolipoprotein] + sn-glycerol 1-phosphate + H(+)
Left side:
- L-cysteinyl-[prolipoprotein]: GENERIC:14679; reactive part L-cysteine residue (CHEBI:29950)
- a 1,2-diacyl-sn-glycero-3-phospho-(1'-sn-glycerol) [1,2-diacyl-sn-glycero-3-phospho-(1'-sn-glycerol)(1−)]: CHEBI:64716; formula C8H12O10PR2, charge -1; SMILES *C(=O)OC[C@H](COP(=O)([O-])OC[C@@H](O)CO)OC(*)=O
Right side:
- an S-1,2-diacyl-sn-glyceryl-L-cysteinyl-[prolipoprotein]: GENERIC:14680; reactive part an S-1,2-diacyl-sn-glyceryl-L-cysteine residue (CHEBI:140658)
- sn-glycerol 1-phosphate [sn-glycerol 1-phosphate(2−)]: CHEBI:57685; formula C3H7O6P, charge -2; SMILES O=P([O-])([O-])OC[C@@H](O)CO
- H(+) [hydron]: CHEBI:15378; formula H, charge 1; SMILES [H+]
Reaction SMILES (left to right): *N[C@@H](CS)C(*)=O.*C(=O)OC[C@H](COP(=O)([O-])OC[C@@H](O)CO)OC(*)=O>>*N[C@@H](CSC[C@@H](COC(*)=O)OC(*)=O)C(*)=O.O=P([O-])([O-])OC[C@@H](O)CO.[H+]
Status: approved, chemically balanced.
Gene Ontology function: GO:0008961 phosphatidylglycerol-prolipoprotein diacylglyceryl transferase activity
Cross-references: EcoCyc RXN0-20; MetaCyc RXN0-20

- Escherichia coli (strain 55989 / EAEC): lgt, Phosphatidylglycerol--prolipoprotein diacylglyceryl transferase (B7LF05; by sequence model)
- Escherichia coli (strain ATCC 8739 / DSM 1576 / NBRC 3972 / NCIMB 8545 / WDCM 00012 / Crooks): lgt, Phosphatidylglycerol--prolipoprotein diacylglyceryl transferase (B1IU16; by sequence model)
- Escherichia coli (strain K12 / DH10B): lgt, Phosphatidylglycerol--prolipoprotein diacylglyceryl transferase (B1XDN4; by sequence model)
- Escherichia coli (strain K12 / MC4100 / BW2952): lgt, Phosphatidylglycerol--prolipoprotein diacylglyceryl transferase (C4ZZY0; by sequence model)
- Escherichia coli (strain SE11): lgt, Phosphatidylglycerol--prolipoprotein diacylglyceryl transferase (B6I6M3; by sequence model)
- Escherichia coli (strain SMS-3-5 / SECEC): lgt, Phosphatidylglycerol--prolipoprotein diacylglyceryl transferase (B1LR25; by sequence model)
- Escherichia coli (strain UTI89 / UPEC): lgt, Phosphatidylglycerol--prolipoprotein diacylglyceryl transferase (Q1R7I5; by sequence model)
- Escherichia coli O127:H6 (strain E2348/69 / EPEC): lgt, Phosphatidylglycerol--prolipoprotein diacylglyceryl transferase (B7UHP5; by sequence model)
- Escherichia coli O139:H28 (strain E24377A / ETEC): lgt, Phosphatidylglycerol--prolipoprotein diacylglyceryl transferase (A7ZQT4; by sequence model)
- Escherichia coli O157:H7: lgt, Phosphatidylglycerol--prolipoprotein diacylglyceryl transferase (P60956; by sequence model)
- Escherichia coli O157:H7 (strain EC4115 / EHEC): lgt, Phosphatidylglycerol--prolipoprotein diacylglyceryl transferase (B5Z4E5; by sequence model)
- Escherichia coli O17:K52:H18 (strain UMN026 / ExPEC): lgt, Phosphatidylglycerol--prolipoprotein diacylglyceryl transferase (B7N760; by sequence model)
- Escherichia coli O1:K1 / APEC: lgt, Phosphatidylglycerol--prolipoprotein diacylglyceryl transferase (A1AF40; by sequence model)
- Escherichia coli O45:K1 (strain S88 / ExPEC): lgt, Phosphatidylglycerol--prolipoprotein diacylglyceryl transferase (B7MLH4; by sequence model)
- Escherichia coli O6:H1 (strain CFT073 / ATCC 700928 / UPEC): lgt, Phosphatidylglycerol--prolipoprotein diacylglyceryl transferase (P60957; by sequence model)
- Escherichia coli O6:K15:H31 (strain 536 / UPEC): lgt, Phosphatidylglycerol--prolipoprotein diacylglyceryl transferase (Q0TE04; by sequence model)
- Escherichia coli O7:K1 (strain IAI39 / ExPEC): lgt, Phosphatidylglycerol--prolipoprotein diacylglyceryl transferase (B7NVX3; by sequence model)
- Escherichia coli O8 (strain IAI1): lgt, Phosphatidylglycerol--prolipoprotein diacylglyceryl transferase (B7LY84; by sequence model)
- Escherichia coli O81 (strain ED1a): lgt, Phosphatidylglycerol--prolipoprotein diacylglyceryl transferase (B7MZC7; by sequence model)
- Escherichia coli O9:H4 (strain HS): lgt, Phosphatidylglycerol--prolipoprotein diacylglyceryl transferase (A8A3W1; by sequence model)
- Escherichia fergusonii (strain ATCC 35469 / DSM 13698 / CCUG 18766 / IAM 14443 / JCM 21226 / LMG 7866 / NBRC 102419 / NCTC 12128 / CDC 0568-73): lgt, Phosphatidylglycerol--prolipoprotein diacylglyceryl transferase (B7LNI3; by sequence model)
- Fervidobacterium nodosum (strain ATCC 35602 / DSM 5306 / Rt17-B1): lgt, Phosphatidylglycerol--prolipoprotein diacylglyceryl transferase (A7HLH6; by sequence model)
- Finegoldia magna (strain ATCC 29328 / DSM 20472 / WAL 2508) (Peptostreptococcus magnus): lgt, Phosphatidylglycerol--prolipoprotein diacylglyceryl transferase (B0S1S0; by sequence model)
- Francisella philomiragia subsp. philomiragia (strain ATCC 25017 / CCUG 19701 / FSC 153 / O#319-036): lgt, Phosphatidylglycerol--prolipoprotein diacylglyceryl transferase (B0TYI2; by sequence model)
- Francisella tularensis subsp. holarctica (strain FTNF002-00 / FTA): lgt, Phosphatidylglycerol--prolipoprotein diacylglyceryl transferase (A7NB79; by sequence model)
- Francisella tularensis subsp. holarctica (strain LVS): lgt, Phosphatidylglycerol--prolipoprotein diacylglyceryl transferase (Q2A485; by sequence model)
- Francisella tularensis subsp. holarctica (strain OSU18): lgt, Phosphatidylglycerol--prolipoprotein diacylglyceryl transferase (Q0BML9; by sequence model)
- Francisella tularensis subsp. mediasiatica (strain FSC147): lgt, Phosphatidylglycerol--prolipoprotein diacylglyceryl transferase (B2SG34; by sequence model)
- Francisella tularensis subsp. novicida (strain ATCC 15482 / CCUG 33449 / U112): lgt, Phosphatidylglycerol--prolipoprotein diacylglyceryl transferase (A0Q7B3; by sequence model)
- Francisella tularensis subsp. tularensis (strain FSC 198): lgt, Phosphatidylglycerol--prolipoprotein diacylglyceryl transferase (Q14H08; by sequence model)
- Francisella tularensis subsp. tularensis (strain SCHU S4 / Schu 4): lgt, Phosphatidylglycerol--prolipoprotein diacylglyceryl transferase (Q5NFK6; by sequence model)
- Francisella tularensis subsp. tularensis (strain WY96-3418): lgt, Phosphatidylglycerol--prolipoprotein diacylglyceryl transferase (A4IXE9; by sequence model)
- Frankia alni (strain DSM 45986 / CECT 9034 / ACN14a): lgt, Phosphatidylglycerol--prolipoprotein diacylglyceryl transferase (Q0RFY2; by sequence model)
- Frankia casuarinae (strain DSM 45818 / CECT 9043 / HFP020203 / CcI3): lgt, Phosphatidylglycerol--prolipoprotein diacylglyceryl transferase (Q2J8M1; by sequence model)
- Fusobacterium nucleatum subsp. nucleatum (strain ATCC 25586 / DSM 15643 / BCRC 10681 / CIP 101130 / JCM 8532 / KCTC 2640 / LMG 13131 / VPI 4355): lgt, Phosphatidylglycerol--prolipoprotein diacylglyceryl transferase (Q8R6A3; by sequence model)
- Geobacillus kaustophilus (strain HTA426): lgt, Phosphatidylglycerol--prolipoprotein diacylglyceryl transferase (Q5KVC0; by sequence model)
- Geobacillus thermodenitrificans (strain NG80-2): lgt, Phosphatidylglycerol--prolipoprotein diacylglyceryl transferase (A4ISS2; by sequence model)
- Geobacter sulfurreducens (strain ATCC 51573 / DSM 12127 / PCA): lgt, Phosphatidylglycerol--prolipoprotein diacylglyceryl transferase (P60970; by sequence model)
- Gillisella ampelina (strain ATCC BAA-846 / DSM 112012 / S4) (Agrobacterium vitis): lgt, Phosphatidylglycerol--prolipoprotein diacylglyceryl transferase (B9JZ26; by sequence model)
- Glaesserella parasuis serovar 5 (strain SH0165) (Haemophilus parasuis): lgt, Phosphatidylglycerol--prolipoprotein diacylglyceryl transferase (B8F8N6; by sequence model)
- Gloeobacter violaceus (strain ATCC 29082 / PCC 7421): lgt, Phosphatidylglycerol--prolipoprotein diacylglyceryl transferase (Q7ND43; by sequence model)
- Gluconacetobacter diazotrophicus (strain ATCC 49037 / DSM 5601 / CCUG 37298 / CIP 103539 / LMG 7603 / PAl5): lgt, Phosphatidylglycerol--prolipoprotein diacylglyceryl transferase (A9HBY2; by sequence model)
- Gluconobacter oxydans (strain 621H) (Gluconobacter suboxydans): lgt, Phosphatidylglycerol--prolipoprotein diacylglyceryl transferase (Q5FRU4; by sequence model)
- Haemophilus ducreyi (strain 35000HP / ATCC 700724): lgt, Phosphatidylglycerol--prolipoprotein diacylglyceryl transferase (Q7VPB5; by sequence model)
- Haemophilus influenzae (strain 86-028NP): lgt, Phosphatidylglycerol--prolipoprotein diacylglyceryl transferase (Q4QM05; by sequence model)
- Haemophilus influenzae (strain ATCC 51907 / DSM 11121 / KW20 / Rd): lgt, Phosphatidylglycerol--prolipoprotein diacylglyceryl transferase (P44930; by sequence model)
- Haemophilus influenzae (strain PittEE): lgt, Phosphatidylglycerol--prolipoprotein diacylglyceryl transferase (A5UDH1; by sequence model)
- Halalkalibacterium halodurans (strain ATCC BAA-125 / DSM 18197 / FERM 7344 / JCM 9153 / C-125) (Bacillus halodurans): lgt, Phosphatidylglycerol--prolipoprotein diacylglyceryl transferase (Q9K6Y5; by sequence model)
- Halorhodospira halophila (strain DSM 244 / SL1) (Ectothiorhodospira halophila (strain DSM 244 / SL1)): lgt, Phosphatidylglycerol--prolipoprotein diacylglyceryl transferase (A1WYP1; by sequence model)
- Helicobacter acinonychis (strain Sheeba): lgt, Phosphatidylglycerol--prolipoprotein diacylglyceryl transferase (Q17X31; by sequence model)
- Helicobacter hepaticus (strain ATCC 51449 / 3B1): lgt, Phosphatidylglycerol--prolipoprotein diacylglyceryl transferase (Q7VIU4; by sequence model)
- Helicobacter pylori (strain ATCC 700392 / 26695) (Campylobacter pylori): lgt, Phosphatidylglycerol--prolipoprotein diacylglyceryl transferase (O25609; by sequence model)
- Helicobacter pylori (strain DSM 105292 / G27): lgt, Phosphatidylglycerol--prolipoprotein diacylglyceryl transferase (B5Z7V8; by sequence model)
- Helicobacter pylori (strain HPAG1): lgt, Phosphatidylglycerol--prolipoprotein diacylglyceryl transferase (Q1CSR6; by sequence model)
- Helicobacter pylori (strain J99 / ATCC 700824) (Campylobacter pylori J99): lgt, Phosphatidylglycerol--prolipoprotein diacylglyceryl transferase (Q9ZKP6; by sequence model)
- Helicobacter pylori (strain P12): lgt, Phosphatidylglycerol--prolipoprotein diacylglyceryl transferase (B6JMH5; by sequence model)
- Helicobacter pylori (strain Shi470): lgt, Phosphatidylglycerol--prolipoprotein diacylglyceryl transferase (B2UUA1; by sequence model)
- Hydrogenovibrio crunogenus (strain DSM 25203 / XCL-2) (Thiomicrospira crunogena): lgt, Phosphatidylglycerol--prolipoprotein diacylglyceryl transferase (Q31I56; by sequence model)
- Idiomarina loihiensis (strain ATCC BAA-735 / DSM 15497 / L2-TR): lgt, Phosphatidylglycerol--prolipoprotein diacylglyceryl transferase (Q5R065; by sequence model)
- Janthinobacterium sp. (strain Marseille) (Minibacterium massiliensis): lgt, Phosphatidylglycerol--prolipoprotein diacylglyceryl transferase (A6SVP3; by sequence model)
- Klebsiella pneumoniae subsp. pneumoniae (strain ATCC 700721 / MGH 78578): lgt, Phosphatidylglycerol--prolipoprotein diacylglyceryl transferase (A6TDG4; by sequence model)
- Klebsiella variicola (strain 342) (Klebsiella pneumoniae): lgt, Phosphatidylglycerol--prolipoprotein diacylglyceryl transferase (B5XUQ1; by sequence model)
- Lactiplantibacillus plantarum (strain ATCC BAA-793 / NCIMB 8826 / WCFS1) (Lactobacillus plantarum): lgt, Phosphatidylglycerol--prolipoprotein diacylglyceryl transferase (Q88YK2; by sequence model)
- Lactobacillus acidophilus (strain ATCC 700396 / NCK56 / N2 / NCFM): lgt, Phosphatidylglycerol--prolipoprotein diacylglyceryl transferase (Q5FL71; by sequence model)
- Lactobacillus delbrueckii subsp. bulgaricus (strain ATCC 11842 / DSM 20081 / BCRC 10696 / JCM 1002 / NBRC 13953 / NCIMB 11778 / NCTC 12712 / WDCM 00102 / Lb 14): lgt, Phosphatidylglycerol--prolipoprotein diacylglyceryl transferase (Q93FD1; by sequence model)
- Lactobacillus delbrueckii subsp. bulgaricus (strain ATCC BAA-365 / Lb-18): lgt, Phosphatidylglycerol--prolipoprotein diacylglyceryl transferase (Q04BI8; by sequence model)
- Lactobacillus gasseri (strain ATCC 33323 / DSM 20243 / BCRC 14619 / CIP 102991 / JCM 1131 / KCTC 3163 / NCIMB 11718 / NCTC 13722 / AM63): lgt, Phosphatidylglycerol--prolipoprotein diacylglyceryl transferase (Q042D3; by sequence model)
- Lactobacillus johnsonii (strain CNCM I-12250 / La1 / NCC 533): lgt, Phosphatidylglycerol--prolipoprotein diacylglyceryl transferase (P60971; by sequence model)
- Lactococcus lactis subsp. cremoris (strain MG1363): lgt, Phosphatidylglycerol--prolipoprotein diacylglyceryl transferase (A2RIT7; by sequence model)
- Lactococcus lactis subsp. lactis (strain IL1403) (Streptococcus lactis): lgt, Phosphatidylglycerol--prolipoprotein diacylglyceryl transferase (Q9CHU9; by sequence model)
- Laribacter hongkongensis (strain HLHK9): lgt, Phosphatidylglycerol--prolipoprotein diacylglyceryl transferase (C1DAB4; by sequence model)
- Latilactobacillus sakei subsp. sakei (strain 23K) (Lactobacillus sakei subsp. sakei): lgt, Phosphatidylglycerol--prolipoprotein diacylglyceryl transferase (Q38YB0; by sequence model)
- Legionella pneumophila (strain Corby): lgt, Phosphatidylglycerol--prolipoprotein diacylglyceryl transferase (A5II42; by sequence model)
- Legionella pneumophila (strain Lens): lgt, Phosphatidylglycerol--prolipoprotein diacylglyceryl transferase (Q5WSU4; by sequence model)
- Legionella pneumophila (strain Paris): lgt, Phosphatidylglycerol--prolipoprotein diacylglyceryl transferase (Q5X118; by sequence model)
- Legionella pneumophila subsp. pneumophila (strain Philadelphia 1 / ATCC 33152 / DSM 7513): lgt, Phosphatidylglycerol--prolipoprotein diacylglyceryl transferase (Q5ZRL2; by sequence model)
- Leifsonia xyli subsp. xyli (strain CTCB07): lgt, Phosphatidylglycerol--prolipoprotein diacylglyceryl transferase (Q6AF65; by sequence model)
- Leptospira interrogans serogroup Icterohaemorrhagiae serovar Lai (strain 56601): lgt, Phosphatidylglycerol--prolipoprotein diacylglyceryl transferase (Q8F1X4; by sequence model)
- Leptospira interrogans serogroup Icterohaemorrhagiae serovar copenhageni (strain Fiocruz L1-130): lgt, Phosphatidylglycerol--prolipoprotein diacylglyceryl transferase (Q72TF8; by sequence model)
- Leptothrix cholodnii (strain ATCC 51168 / LMG 8142 / SP-6) (Leptothrix discophora (strain SP-6)): lgt, Phosphatidylglycerol--prolipoprotein diacylglyceryl transferase (B1Y818; by sequence model)
- Ligilactobacillus salivarius (strain UCC118) (Lactobacillus salivarius): lgt, Phosphatidylglycerol--prolipoprotein diacylglyceryl transferase (Q1WSX7; by sequence model)
- Limosilactobacillus reuteri (strain DSM 20016) (Lactobacillus reuteri): lgt, Phosphatidylglycerol--prolipoprotein diacylglyceryl transferase (A5VIG5; by sequence model)
- Limosilactobacillus reuteri subsp. reuteri (strain JCM 1112) (Lactobacillus reuteri): lgt, Phosphatidylglycerol--prolipoprotein diacylglyceryl transferase (B2G5Z3; by sequence model)
- Listeria innocua serovar 6a (strain ATCC BAA-680 / CLIP 11262): lgt, Phosphatidylglycerol--prolipoprotein diacylglyceryl transferase (Q928B1; by sequence model)
- Listeria monocytogenes serotype 4a (strain HCC23): lgt, Phosphatidylglycerol--prolipoprotein diacylglyceryl transferase (B8DBM9; by sequence model)
- Listeria monocytogenes serotype 4b (strain CLIP80459): lgt, Phosphatidylglycerol--prolipoprotein diacylglyceryl transferase (C1KYP9; by sequence model)
- Listeria monocytogenes serotype 4b (strain F2365): lgt, Phosphatidylglycerol--prolipoprotein diacylglyceryl transferase (Q71WU5; by sequence model)
- Listeria monocytogenes serovar 1/2a (strain ATCC BAA-679 / EGD-e): lgt, Phosphatidylglycerol--prolipoprotein diacylglyceryl transferase (Q8Y4G2; by sequence model)
- Listeria welshimeri serovar 6b (strain ATCC 35897 / DSM 20650 / CCUG 15529 / CIP 8149 / NCTC 11857 / SLCC 5334 / V8): lgt, Phosphatidylglycerol--prolipoprotein diacylglyceryl transferase (A0ALG6; by sequence model)
- Lysinibacillus sphaericus (strain C3-41): lgt, Phosphatidylglycerol--prolipoprotein diacylglyceryl transferase (B1HVP3; by sequence model)
- Malacoplasma penetrans (strain HF-2) (Mycoplasma penetrans): lgt, Phosphatidylglycerol--prolipoprotein diacylglyceryl transferase (Q8EWA4; by sequence model)
- Mannheimia succiniciproducens (strain KCTC 0769BP / MBEL55E): lgt, Phosphatidylglycerol--prolipoprotein diacylglyceryl transferase (Q65VJ7; by sequence model)
- Marinomonas sp. (strain MWYL1): lgt, Phosphatidylglycerol--prolipoprotein diacylglyceryl transferase (A6W1R8; by sequence model)
- Mesorhizobium japonicum (strain LMG 29417 / CECT 9101 / MAFF 303099) (Mesorhizobium loti (strain MAFF 303099)): lgt, Phosphatidylglycerol--prolipoprotein diacylglyceryl transferase (Q98HW8; by sequence model)
- Methylibium petroleiphilum (strain ATCC BAA-1232 / LMG 22953 / PM1): lgt, Phosphatidylglycerol--prolipoprotein diacylglyceryl transferase (A2SFL2; by sequence model)
- Methylobacillus flagellatus (strain ATCC 51484 / DSM 6875 / VKM B-1610 / KT): lgt, Phosphatidylglycerol--prolipoprotein diacylglyceryl transferase (Q1H4H7; by sequence model)
- Methylocella silvestris (strain DSM 15510 / CIP 108128 / LMG 27833 / NCIMB 13906 / BL2): lgt, Phosphatidylglycerol--prolipoprotein diacylglyceryl transferase (B8ENH3; by sequence model)
- Methylococcus capsulatus (strain ATCC 33009 / NCIMB 11132 / Bath): lgt, Phosphatidylglycerol--prolipoprotein diacylglyceryl transferase (Q603S3; by sequence model)
- Mycobacterium avium (strain 104): lgt, Phosphatidylglycerol--prolipoprotein diacylglyceryl transferase (A0QHG7; by sequence model)
- Mycobacterium bovis (strain ATCC BAA-935 / AF2122/97): lgt, Phosphatidylglycerol--prolipoprotein diacylglyceryl transferase (Q7VEW5; by sequence model)
- Mycobacterium bovis (strain BCG / Pasteur 1173P2): lgt, Phosphatidylglycerol--prolipoprotein diacylglyceryl transferase (A1KJ30; by sequence model)
- Mycobacterium bovis (strain BCG / Tokyo 172 / ATCC 35737 / TMC 1019): lgt, Phosphatidylglycerol--prolipoprotein diacylglyceryl transferase (C1ANN6; by sequence model)
- Mycobacterium leprae (strain Br4923): lgt, Phosphatidylglycerol--prolipoprotein diacylglyceryl transferase (B8ZRC2; by sequence model)
- Mycobacterium leprae (strain TN): lgt, Phosphatidylglycerol--prolipoprotein diacylglyceryl transferase (Q9CC52; by sequence model)
- Mycobacterium tuberculosis (strain ATCC 25177 / H37Ra): lgt, Phosphatidylglycerol--prolipoprotein diacylglyceryl transferase (A5U2X0; by sequence model)
- Mycobacterium tuberculosis (strain ATCC 25618 / H37Rv): lgt, Phosphatidylglycerol--prolipoprotein diacylglyceryl transferase (P9WK93; by sequence model)
- Mycobacterium tuberculosis (strain CDC 1551 / Oshkosh): lgt, Phosphatidylglycerol--prolipoprotein diacylglyceryl transferase (P9WK92; by sequence model)
- Mycobacteroides abscessus (strain ATCC 19977 / DSM 44196 / CCUG 20993 / CIP 104536 / JCM 13569 / NCTC 13031 / TMC 1543 / L948) (Mycobacterium abscessus): lgt, Phosphatidylglycerol--prolipoprotein diacylglyceryl transferase (B1MBV1; by sequence model)
- Mycolicibacterium paratuberculosis (strain ATCC BAA-968 / K-10) (Mycobacterium paratuberculosis): lgt, Phosphatidylglycerol--prolipoprotein diacylglyceryl transferase (P60972; by sequence model)
- Mycoplasmoides gallisepticum (strain R(low / passage 15 / clone 2)) (Mycoplasma gallisepticum): lgt, Phosphatidylglycerol--prolipoprotein diacylglyceryl transferase (Q7NAE3; by sequence model)
- Mycoplasmoides genitalium (strain ATCC 33530 / DSM 19775 / NCTC 10195 / G37) (Mycoplasma genitalium): lgt, Phosphatidylglycerol--prolipoprotein diacylglyceryl transferase (P47332; by sequence model)
- Mycoplasmoides pneumoniae (strain ATCC 29342 / M129 / Subtype 1) (Mycoplasma pneumoniae): lgt, Phosphatidylglycerol--prolipoprotein diacylglyceryl transferase (P75547; by sequence model)
- Mycoplasmopsis pulmonis (strain UAB CTIP) (Mycoplasma pulmonis): lgt, Phosphatidylglycerol--prolipoprotein diacylglyceryl transferase (Q98PL0; by sequence model)
- Neisseria gonorrhoeae (strain ATCC 700825 / FA 1090): lgt, Phosphatidylglycerol--prolipoprotein diacylglyceryl transferase (Q5F8D6; by sequence model)
- Neisseria gonorrhoeae (strain NCCP11945): lgt, Phosphatidylglycerol--prolipoprotein diacylglyceryl transferase (B4RLF2; by sequence model)
- Neisseria meningitidis serogroup A / serotype 4A (strain DSM 15465 / Z2491): lgt, Phosphatidylglycerol--prolipoprotein diacylglyceryl transferase (Q9JUK4; by sequence model)
- Neisseria meningitidis serogroup B (strain ATCC BAA-335 / MC58): lgt, Phosphatidylglycerol--prolipoprotein diacylglyceryl transferase (Q9JZF9; by sequence model)
- Neisseria meningitidis serogroup C (strain 053442): lgt, Phosphatidylglycerol--prolipoprotein diacylglyceryl transferase (A9LYZ3; by sequence model)
- Neisseria meningitidis serogroup C / serotype 2a (strain ATCC 700532 / DSM 15464 / FAM18): lgt, Phosphatidylglycerol--prolipoprotein diacylglyceryl transferase (A1KTV8; by sequence model)
- Nitratidesulfovibrio vulgaris (strain ATCC 29579 / DSM 644 / CCUG 34227 / NCIMB 8303 / VKM B-1760 / Hildenborough) (Desulfovibrio vulgaris): lgt, Phosphatidylglycerol--prolipoprotein diacylglyceryl transferase (Q72G45; by sequence model)
- Nitratidesulfovibrio vulgaris (strain DP4) (Desulfovibrio vulgaris): lgt, Phosphatidylglycerol--prolipoprotein diacylglyceryl transferase (A1VHP3; by sequence model)
- Nitratidesulfovibrio vulgaris (strain DSM 19637 / Miyazaki F) (Desulfovibrio vulgaris): lgt, Phosphatidylglycerol--prolipoprotein diacylglyceryl transferase (B8DQF5; by sequence model)
- Nitrobacter hamburgensis (strain DSM 10229 / NCIMB 13809 / X14): lgt, Phosphatidylglycerol--prolipoprotein diacylglyceryl transferase (Q1QIW5; by sequence model)
- Nitrobacter winogradskyi (strain ATCC 25391 / DSM 10237 / CIP 104748 / NCIMB 11846 / Nb-255): lgt, Phosphatidylglycerol--prolipoprotein diacylglyceryl transferase (Q3SPN4; by sequence model)
- Nitrosomonas europaea (strain ATCC 19718 / CIP 103999 / KCTC 2705 / NBRC 14298): lgt, Phosphatidylglycerol--prolipoprotein diacylglyceryl transferase (Q820A4; by sequence model)
- Nitrosospira multiformis (strain ATCC 25196 / NCIMB 11849 / C 71): lgt, Phosphatidylglycerol--prolipoprotein diacylglyceryl transferase (Q2YC65; by sequence model)
- Nocardia farcinica (strain IFM 10152): lgt, Phosphatidylglycerol--prolipoprotein diacylglyceryl transferase (Q5YYN2; by sequence model)
- Nostoc sp. (strain PCC 7120 / SAG 25.82 / UTEX 2576): lgt, Phosphatidylglycerol--prolipoprotein diacylglyceryl transferase (Q8YN71; by sequence model)
- Oceanobacillus iheyensis (strain DSM 14371 / CIP 107618 / JCM 11309 / KCTC 3954 / HTE831): lgt, Phosphatidylglycerol--prolipoprotein diacylglyceryl transferase (Q8CX97; by sequence model)
- Oleidesulfovibrio alaskensis (strain ATCC BAA-1058 / DSM 17464 / G20) (Desulfovibrio alaskensis): lgt, Phosphatidylglycerol--prolipoprotein diacylglyceryl transferase (Q30UT6; by sequence model)
- Paenarthrobacter aurescens (strain TC1): lgt, Phosphatidylglycerol--prolipoprotein diacylglyceryl transferase (P60966; by sequence model)
- Paraburkholderia phymatum (strain DSM 17167 / CIP 108236 / LMG 21445 / STM815) (Burkholderia phymatum): lgt, Phosphatidylglycerol--prolipoprotein diacylglyceryl transferase (B2JES9; by sequence model)
- Paraburkholderia phytofirmans (strain DSM 17436 / LMG 22146 / PsJN) (Burkholderia phytofirmans): lgt, Phosphatidylglycerol--prolipoprotein diacylglyceryl transferase (B2T152; by sequence model)
- Paraburkholderia xenovorans (strain LB400): lgt, Phosphatidylglycerol--prolipoprotein diacylglyceryl transferase (Q143Y3; by sequence model)
- Paracidovorax citrulli (strain AAC00-1) (Acidovorax citrulli): lgt, Phosphatidylglycerol--prolipoprotein diacylglyceryl transferase (A1TMB0; by sequence model)
- Paramagnetospirillum magneticum (strain ATCC 700264 / AMB-1) (Magnetospirillum magneticum): lgt, Phosphatidylglycerol--prolipoprotein diacylglyceryl transferase (Q2W9S6; by sequence model)
- Parasynechococcus marenigrum (strain WH8102): lgt, Phosphatidylglycerol--prolipoprotein diacylglyceryl transferase (Q7U564; by sequence model)
- Pasteurella multocida (strain Pm70): lgt, Phosphatidylglycerol--prolipoprotein diacylglyceryl transferase (Q9CPG2; by sequence model)
- Pectobacterium atrosepticum (strain SCRI 1043 / ATCC BAA-672) (Erwinia carotovora subsp. atroseptica): lgt, Phosphatidylglycerol--prolipoprotein diacylglyceryl transferase (Q6D8I7; by sequence model)
- Pectobacterium carotovorum subsp. carotovorum (strain PC1): lgt, Phosphatidylglycerol--prolipoprotein diacylglyceryl transferase (C6DAE8; by sequence model)
- Pediococcus pentosaceus (strain ATCC 25745 / CCUG 21536 / LMG 10740 / 183-1w): lgt, Phosphatidylglycerol--prolipoprotein diacylglyceryl transferase (Q03GY4; by sequence model)
- Phenylobacterium zucineum (strain HLK1): lgt, Phosphatidylglycerol--prolipoprotein diacylglyceryl transferase (B4R8Q2; by sequence model)
- Photobacterium profundum (strain SS9): lgt, Phosphatidylglycerol--prolipoprotein diacylglyceryl transferase (Q6LUM2; by sequence model)
- Photorhabdus laumondii subsp. laumondii (strain DSM 15139 / CIP 105565 / TT01) (Photorhabdus luminescens subsp. laumondii): lgt, Phosphatidylglycerol--prolipoprotein diacylglyceryl transferase (Q7N8U5; by sequence model)
- Polaromonas naphthalenivorans (strain CJ2): lgt, Phosphatidylglycerol--prolipoprotein diacylglyceryl transferase (A1VR95; by sequence model)
- Polaromonas sp. (strain JS666 / ATCC BAA-500): lgt, Phosphatidylglycerol--prolipoprotein diacylglyceryl transferase (Q12BS8; by sequence model)
- Polynucleobacter asymbioticus (strain DSM 18221 / CIP 109841 / QLW-P1DMWA-1) (Polynucleobacter necessarius subsp. asymbioticus): lgt, Phosphatidylglycerol--prolipoprotein diacylglyceryl transferase (A4SWH9; by sequence model)
- Polynucleobacter necessarius subsp. necessarius (strain STIR1): lgt, Phosphatidylglycerol--prolipoprotein diacylglyceryl transferase (B1XVJ0; by sequence model)
- Porphyromonas gingivalis (strain ATCC 33277 / DSM 20709 / CIP 103683 / JCM 12257 / NCTC 11834 / 2561): lgt, Phosphatidylglycerol--prolipoprotein diacylglyceryl transferase (B2RJ03; by sequence model)
- Porphyromonas gingivalis (strain ATCC BAA-308 / W83): lgt, Phosphatidylglycerol--prolipoprotein diacylglyceryl transferase (Q7MW41; by sequence model)
- Prochlorococcus marinus (strain AS9601): lgt, Phosphatidylglycerol--prolipoprotein diacylglyceryl transferase (A2BPU3; by sequence model)
- Prochlorococcus marinus (strain MIT 9211): lgt, Phosphatidylglycerol--prolipoprotein diacylglyceryl transferase (A9BE82; by sequence model)
- Prochlorococcus marinus (strain MIT 9215): lgt, Phosphatidylglycerol--prolipoprotein diacylglyceryl transferase (A8G3H5; by sequence model)
- Prochlorococcus marinus (strain MIT 9301): lgt, Phosphatidylglycerol--prolipoprotein diacylglyceryl transferase (A3PBI3; by sequence model)
- Prochlorococcus marinus (strain MIT 9303): lgt, Phosphatidylglycerol--prolipoprotein diacylglyceryl transferase (A2C7F4; by sequence model)
- Prochlorococcus marinus (strain MIT 9312): lgt, Phosphatidylglycerol--prolipoprotein diacylglyceryl transferase (Q31C74; by sequence model)
- Prochlorococcus marinus (strain MIT 9313): lgt, Phosphatidylglycerol--prolipoprotein diacylglyceryl transferase (Q7V652; by sequence model)
- Prochlorococcus marinus (strain MIT 9515): lgt, Phosphatidylglycerol--prolipoprotein diacylglyceryl transferase (A2BVC2; by sequence model)
- Prochlorococcus marinus (strain NATL1A): lgt, Phosphatidylglycerol--prolipoprotein diacylglyceryl transferase (A2C0R7; by sequence model)
- Prochlorococcus marinus (strain NATL2A): lgt, Phosphatidylglycerol--prolipoprotein diacylglyceryl transferase (Q46LZ1; by sequence model)
- Prochlorococcus marinus (strain SARG / CCMP1375 / SS120): lgt, Phosphatidylglycerol--prolipoprotein diacylglyceryl transferase (Q7VDC2; by sequence model)
- Prochlorococcus marinus subsp. pastoris (strain CCMP1986 / NIES-2087 / MED4): lgt, Phosphatidylglycerol--prolipoprotein diacylglyceryl transferase (Q7V2L6; by sequence model)
- Proteus mirabilis (strain HI4320): lgt, Phosphatidylglycerol--prolipoprotein diacylglyceryl transferase (B4F2G7; by sequence model)
- Protochlamydia amoebophila (strain UWE25): lgt, Phosphatidylglycerol--prolipoprotein diacylglyceryl transferase (Q6MC92; by sequence model)
- Pseudoalteromonas atlantica (strain T6c / ATCC BAA-1087): lgt, Phosphatidylglycerol--prolipoprotein diacylglyceryl transferase (Q15P45; by sequence model)
- Pseudoalteromonas translucida (strain TAC 125): lgt, Phosphatidylglycerol--prolipoprotein diacylglyceryl transferase (Q3IDN2; by sequence model)
- Pseudomonas aeruginosa (strain ATCC 15692 / DSM 22644 / CIP 104116 / JCM 14847 / LMG 12228 / 1C / PRS 101 / PAO1): lgt, Phosphatidylglycerol--prolipoprotein diacylglyceryl transferase (Q9I6F2; by sequence model)
- Pseudomonas aeruginosa (strain LESB58): lgt, Phosphatidylglycerol--prolipoprotein diacylglyceryl transferase (B7V2Q4; by sequence model)
- Pseudomonas aeruginosa (strain UCBPP-PA14): lgt, Phosphatidylglycerol--prolipoprotein diacylglyceryl transferase (Q02U74; by sequence model)
- Pseudomonas entomophila (strain DSM 28517 / CCUG 61470 / CECT 7985 / L48): lgt, Phosphatidylglycerol--prolipoprotein diacylglyceryl transferase (Q1I3C6; by sequence model)
- Pseudomonas fluorescens (strain ATCC BAA-477 / NRRL B-23932 / Pf-5): lgt, Phosphatidylglycerol--prolipoprotein diacylglyceryl transferase (Q4K479; by sequence model)
- Pseudomonas fluorescens (strain Pf0-1): lgt, Phosphatidylglycerol--prolipoprotein diacylglyceryl transferase (Q3K543; by sequence model)
- Pseudomonas fluorescens (strain SBW25): lgt, Phosphatidylglycerol--prolipoprotein diacylglyceryl transferase (C3K3Q9; by sequence model)
- Pseudomonas paraeruginosa (strain DSM 24068 / PA7) (Pseudomonas aeruginosa (strain PA7)): lgt, Phosphatidylglycerol--prolipoprotein diacylglyceryl transferase (A6UYE4; by sequence model)
- Pseudomonas putida (strain ATCC 47054 / DSM 6125 / CFBP 8728 / NCIMB 11950 / KT2440): lgt, Phosphatidylglycerol--prolipoprotein diacylglyceryl transferase (Q88CN8; by sequence model)
